Arsenic Trioxide (part 22 of 26)
Homo sapiens, Comparative Toxicogenomics Database, MeSH D000077237

- Arsenic Trioxide results in increased negative regulation of mitotic cell cycle, in Cartilage, Articular, Chondrocytes (PMID 31734849)
- Arsenic Trioxide results in increased negative regulation of mitotic cell cycle, in Human Umbilical Vein Endothelial Cells (PMID 31274337)
- CAB39L protein alternative form inhibits the reaction [Arsenic Trioxide results in increased negative regulation of mitotic cell cycle], in HeLa Cells (PMID 29059232)
- Erlotinib Hydrochloride promotes the reaction [Arsenic Trioxide results in increased negative regulation of mitotic cell cycle], in Brain, Cell Line, Tumor (PMID 29274334)
- Ethionamide promotes the reaction [Arsenic Trioxide results in increased negative regulation of mitotic cell cycle], in Monocytes, Cell Line, Tumor (PMID 26708503)
- NVP-BKM120 promotes the reaction [Arsenic Trioxide results in increased negative regulation of mitotic cell cycle], in Bone Marrow, Cell Line, Tumor (PMID 30316766)
- PD 173074 promotes the reaction [Arsenic Trioxide results in increased negative regulation of mitotic cell cycle], in Lung, Epithelial Cells, Cell Line, Tumor (PMID 27794399)
- PIP4K2C protein promotes the reaction [Arsenic Trioxide results in increased negative regulation of mitotic cell cycle], in HeLa Cells (PMID 22496355)
- Resveratrol promotes the reaction [Arsenic Trioxide results in increased negative regulation of mitotic cell cycle], in Lung, Cell Line, Tumor (PMID 26772155)
- ruxolitinib promotes the reaction [Arsenic Trioxide results in increased negative regulation of mitotic cell cycle], in U937 Cells (PMID 30012499)
- ruxolitinib promotes the reaction [Arsenic Trioxide results in increased negative regulation of mitotic cell cycle], in Bone Marrow, Cell Line, Tumor (PMID 30012499)
- [Sirolimus co-treated with Arsenic Trioxide] results in increased negative regulation of mitotic cell cycle, in HL-60 Cells (PMID 25758096)
- [Sirolimus co-treated with Arsenic Trioxide] results in increased negative regulation of mitotic cell cycle, in U937 Cells (PMID 25758096)
- [temsirolimus co-treated with Arsenic Trioxide] results in increased negative regulation of mitotic cell cycle, in MCF-7 Cells (PMID 24392034)
- [temsirolimus co-treated with Arsenic Trioxide] results in increased negative regulation of mitotic cell cycle, in Breast, Cell Line, Tumor (PMID 24392034)
- Arsenic Trioxide results in increased negative regulation of Notch signaling pathway, in Cell Line, Tumor (PMID 23497375, 23542114)
- Arsenic Trioxide results in increased negative regulation of Notch signaling pathway, in Neuroglia, Cell Line, Tumor (PMID 24685274)
- Fenofibrate promotes the reaction [[Tretinoin co-treated with Arsenic Trioxide] results in increased negative regulation of organ growth], in Spleen (PMID 32929351)
- [Tretinoin co-treated with Arsenic Trioxide] results in increased negative regulation of organ growth, in Spleen (PMID 32929351)
- Arsenic Trioxide results in increased negative regulation of peptidase activity, in Fibroblasts (PMID 23253724)
- Arsenic Trioxide results in increased negative regulation of peptidase activity, in Monocytes (PMID 23253724)
- Arsenic Trioxide results in increased negative regulation of peptidase activity, in Cells, Cultured (PMID 23253724)
- Arsenic Trioxide results in increased negative regulation of phosphatidylinositol 3-kinase signaling, in Cell Line, Tumor (PMID 22391160)
- Arsenic Trioxide results in increased negative regulation of protein kinase activity, in Jurkat Cells (PMID 23911876)
- [Arsenic Trioxide co-treated with apatinib] results in increased negative regulation of protein kinase B signaling, in Lung, Cell Line, Tumor (PMID 39223679)
- Arsenic Trioxide results in increased negative regulation of protein kinase B signaling, in Cell Line, Tumor (PMID 22391160, 22730174)
- GRB10 protein promotes the reaction [[Arsenic Trioxide co-treated with apatinib] results in increased negative regulation of protein kinase B signaling], in Lung, Cell Line, Tumor (PMID 39223679)
- Arsenic Trioxide results in increased negative regulation of protein localization to nucleus, in Cell Line, Tumor (PMID 22988968)
- Arsenic Trioxide results in increased negative regulation of protein secretion, in Cells, Cultured (PMID 23253724)
- Arsenic Trioxide results in increased negative regulation of protein secretion, in Monocytes (PMID 23253724)
- Arsenic Trioxide results in increased negative regulation of protein secretion, in Fibroblasts (PMID 23253724)
- Arsenic Trioxide results in decreased neural crest cell migration, in Neural Stem Cells, Cell Line (PMID 26238599)
- Arsenic Trioxide affects neutrophil homeostasis, in Blood, Neutrophils (PMID 30376134)
- Arsenic Trioxide results in increased nitric oxide transport, in Cell Line (PMID 29751151)
- Docosahexaenoic Acids inhibits the reaction [Arsenic Trioxide results in increased nitric oxide transport], in Cell Line (PMID 29751151)
- Arsenic Trioxide results in increased nucleic acid phosphodiester bond hydrolysis, in T-Lymphocytes, Cell Line, Transformed (PMID 9864171)
- Arsenic Trioxide results in increased nucleic acid phosphodiester bond hydrolysis, in T-Lymphocytes, Cell Line (PMID 9864171)
- IFNA promotes the reaction [Arsenic Trioxide results in increased nucleic acid phosphodiester bond hydrolysis], in T-Lymphocytes, Cell Line, Transformed (PMID 9864171)
- IFNA protein promotes the reaction [Arsenic Trioxide results in increased nucleic acid phosphodiester bond hydrolysis], in T-Lymphocytes, Cell Line (PMID 9864171)
- Arsenic Trioxide promotes the reaction [Homoharringtonine results in decreased nucleus organization], in Myoblasts, Cell Line, Tumor (PMID 31307525)
- Arsenic Trioxide promotes the reaction [Homoharringtonine results in decreased nucleus organization], in Macrophages, Cell Line, Tumor (PMID 31307525)
- Arsenic Trioxide affects one-carbon metabolic process, in Stomach, Cell Line, Tumor (PMID 27044562)
- Arsenic Trioxide affects plasmacytoid dendritic cell activation, in Dendritic Cells (PMID 32642412)
- [Arsenic Trioxide affects plasmacytoid dendritic cell activation] which results in decreased T-helper cell lineage commitment, in Dendritic Cells (PMID 32642412)
- Arsenic Trioxide inhibits the reaction [CpG ODN 2216 results in increased plasmacytoid dendritic cell activation], in Dendritic Cells (PMID 32642412)
- Arsenic Trioxide results in decreased plasma membrane organization, in Cell Line (PMID 29751151)
- Docosahexaenoic Acids inhibits the reaction [Arsenic Trioxide results in decreased plasma membrane organization], in Cell Line (PMID 29751151)
- Arsenic Trioxide results in increased PML body, in Blood, Cell Line, Tumor (PMID 29774349)
- [Arsenic Trioxide results in increased PML body organization] which results in increased PML body, in Hepatic Stellate Cells, Cells, Cultured (PMID 32240679)
- [monomethylarsonous acid co-treated with dimethylarsinous acid co-treated with Arsenic Trioxide] results in increased PML body, in Blood, Cell Line, Tumor (PMID 29774349)
- Arsenic Trioxide affects PML body organization, in HeLa Cells (PMID 20943951)
- [Arsenic Trioxide affects PML body organization] which affects the localization of and results in increased degradation of PML protein, in HeLa Cells (PMID 20943951)
- [Arsenic Trioxide affects PML body organization] which affects the localization of RNF4 protein, in HeLa Cells (PMID 20943951)
- [Arsenic Trioxide affects PML body organization] which affects the localization of SUMO2 protein, in HeLa Cells (PMID 20943951)
- Arsenic Trioxide results in increased PML body organization, in HEK293 Cells (PMID 26060329)
- Arsenic Trioxide results in increased PML body organization, in Hepatic Stellate Cells, Cells, Cultured (PMID 32240679)
- [Arsenic Trioxide results in increased PML body organization] which affects the localization of and results in increased degradation of PML protein, in HEK293 Cells (PMID 26060329)
- SENP1 protein promotes the reaction [Arsenic Trioxide results in increased PML body organization], in HEK293 Cells (PMID 26060329)
- SENP1 protein promotes the reaction [[Arsenic Trioxide results in increased PML body organization] which affects the localization of and results in increased degradation of PML protein], in HEK293 Cells (PMID 26060329)
- Arsenic Trioxide affects polyamine biosynthetic process, in Stomach, Cell Line, Tumor (PMID 27044562)
- Arsenic Trioxide results in decreased positive regulation of angiogenesis, in Human Umbilical Vein Endothelial Cells (PMID 25196641)
- [Arsenic Trioxide results in increased expression of MIR491 mRNA] which results in decreased positive regulation of angiogenesis, in Liver, Cell Line, Tumor (PMID 25196641)
- Arsenic Trioxide results in increased positive regulation of apoptotic DNA fragmentation, in Osteoblasts, Cell Line, Tumor (PMID 27592447)
- 1-(6-hydroxymethylinositol)-2-O-methyl-3-O-octadecyl-sn-glycerocarbonate inhibits the reaction [PROM1 protein inhibits the reaction [Arsenic Trioxide results in increased positive regulation of apoptotic process]], in Cell Line, Tumor (PMID 21788103)
- 2-(2-amino-3-methoxyphenyl)-4H-1-benzopyran-4-one promotes the reaction [Arsenic Trioxide results in increased positive regulation of apoptotic process], in Bronchioles, Epithelial Cells, Cell Line (PMID 24934751)
- 2-(2-amino-3-methoxyphenyl)-4H-1-benzopyran-4-one promotes the reaction [Arsenic Trioxide results in increased positive regulation of apoptotic process], in Lung (PMID 36509116)
- 4-amino-1,8-naphthalimide promotes the reaction [Arsenic Trioxide results in increased positive regulation of apoptotic process], in Hep G2 Cells (PMID 25499136)
- Acetylcysteine inhibits the reaction [Arsenic Trioxide results in increased positive regulation of apoptotic process], in Cell Line, Tumor (PMID 21327864)
- Acetylcysteine inhibits the reaction [Arsenic Trioxide results in increased positive regulation of apoptotic process], in Liver, Hep G2 Cells (PMID 32017938)
- AICA ribonucleotide inhibits the reaction [Arsenic Trioxide results in increased positive regulation of apoptotic process], in Cell Line, Tumor (PMID 23469683)
- Arsenic Trioxide analog results in increased positive regulation of apoptotic process, in Cell Line, Tumor (PMID 22753750)
- [Arsenic Trioxide co-treated with apatinib] results in increased positive regulation of apoptotic process, in Lung, Cell Line, Tumor (PMID 39223679)
- [Arsenic Trioxide co-treated with Ascorbic Acid co-treated with Disulfiram] results in increased positive regulation of apoptotic process, in Pancreas, Cell Line, Tumor (PMID 24126434)
- [Arsenic Trioxide co-treated with Ascorbic Acid] results in increased positive regulation of apoptotic process, in Pancreas, Cell Line, Tumor (PMID 24126434)
- [Arsenic Trioxide co-treated with BIBR 1532] results in increased positive regulation of apoptotic process, in Myeloid Progenitor Cells, Cell Line, Tumor (PMID 23293885)
- [Arsenic Trioxide co-treated with Buthionine Sulfoximine] results in increased positive regulation of apoptotic process, in HL-60 Cells (PMID 24307199)
- [Arsenic Trioxide co-treated with Disulfiram] results in increased positive regulation of apoptotic process, in Pancreas, Cell Line, Tumor (PMID 24126434)
- [Arsenic Trioxide co-treated with Doxorubicin co-treated with Magnetite Nanoparticles analog] results in increased positive regulation of apoptotic process, in B-Lymphocytes, Cell Line, Tumor (PMID 24738333)
- [Arsenic Trioxide co-treated with lonidamine] results in increased positive regulation of apoptotic process, in Cell Line, Tumor (PMID 23041229)
- [Arsenic Trioxide co-treated with Plant Extracts] results in increased positive regulation of apoptotic process, in Myeloid Progenitor Cells, Cell Line, Tumor (PMID 26160715)
- [Arsenic Trioxide co-treated with PP242] results in increased positive regulation of apoptotic process, in Cell Line, Tumor (PMID 23440206)
- Arsenic Trioxide promotes the reaction [Bortezomib results in increased positive regulation of apoptotic process], in Jurkat Cells (PMID 21867610)
- Arsenic Trioxide promotes the reaction [Bortezomib results in increased positive regulation of apoptotic process], in Myeloid Progenitor Cells, Cell Line, Tumor (PMID 25913414)
- Arsenic Trioxide promotes the reaction [bromopyruvate results in increased positive regulation of apoptotic process], in HL-60 Cells (PMID 24307199)
- Arsenic Trioxide promotes the reaction [Curcumin results in increased positive regulation of apoptotic process], in Myeloid Progenitor Cells, Cell Line, Tumor (PMID 27430728)
- Arsenic Trioxide promotes the reaction [Cytarabine results in increased positive regulation of apoptotic process], in Cell Line, Tumor (PMID 22362285)
- Arsenic Trioxide promotes the reaction [Deoxyglucose results in increased positive regulation of apoptotic process], in Cell Line, Tumor (PMID 23041229)
- Arsenic Trioxide promotes the reaction [gaillardin results in increased positive regulation of apoptotic process], in HL-60 Cells (PMID 38382534)
- Arsenic Trioxide promotes the reaction [Genistein results in increased positive regulation of apoptotic process], in Myeloid Progenitor Cells, Cell Line, Tumor (PMID 25144547)
- Arsenic Trioxide promotes the reaction [Homoharringtonine results in increased positive regulation of apoptotic process], in Myeloid Progenitor Cells, Cell Line, Tumor (PMID 23980369)
- Arsenic Trioxide promotes the reaction [Matrines results in increased positive regulation of apoptotic process], in Myeloid Progenitor Cells, Cell Line, Tumor (PMID 23700110)
- Arsenic Trioxide promotes the reaction [Resveratrol results in increased positive regulation of apoptotic process], in Myeloid Progenitor Cells, Cell Line, Tumor (PMID 25144547)
- Arsenic Trioxide promotes the reaction [Sorafenib results in increased positive regulation of apoptotic process], in Hepatocytes, Cell Line, Tumor (PMID 25416439)
- Arsenic Trioxide promotes the reaction [tetraarsenic tetrasulfide results in increased positive regulation of apoptotic process], in Myeloid Progenitor Cells, Cell Line, Tumor (PMID 26110921)
- [Arsenic Trioxide results in increased expression of TP53 protein] which results in increased positive regulation of apoptotic process, in Liver, Hep G2 Cells (PMID 32017938)
- Arsenic Trioxide results in increased positive regulation of apoptotic process, in Cell Line, Tumor (PMID 20615082, 20723298, 21327864)
- Arsenic Trioxide results in increased positive regulation of apoptotic process, in Jurkat Cells (PMID 21867610, 23911876)
- Arsenic Trioxide results in increased positive regulation of apoptotic process, in Cells, Cultured (PMID 23041229)
- Arsenic Trioxide results in increased positive regulation of apoptotic process, in Lymphocytes (PMID 23041229)
- Arsenic Trioxide results in increased positive regulation of apoptotic process, in HL-60 Cells (PMID 20143188, 20723295, 21971985)
- Arsenic Trioxide results in increased positive regulation of apoptotic process, in K562 Cells (PMID 20143188, 22330069, 24571310)
- Arsenic Trioxide results in increased positive regulation of apoptotic process, in HeLa Cells (PMID 21792014)
- Arsenic Trioxide results in increased positive regulation of apoptotic process, in MCF-7 Cells (PMID 22977528)
- Arsenic Trioxide results in increased positive regulation of apoptotic process, in Hep G2 Cells (PMID 25341331, 25499136)
- Arsenic Trioxide results in increased positive regulation of apoptotic process, in HEK293 Cells (PMID 25574600)
- Arsenic Trioxide results in increased positive regulation of apoptotic process, in Myeloid Progenitor Cells, Cell Line, Tumor (PMID 22922937, 23700110, 23980369)
- Arsenic Trioxide results in increased positive regulation of apoptotic process, in Bronchioles, Epithelial Cells, Cell Line (PMID 24934751)
- Arsenic Trioxide results in increased positive regulation of apoptotic process, in Precursor Cells, B-Lymphoid, Cell Line, Tumor (PMID 24956101)
- Arsenic Trioxide results in increased positive regulation of apoptotic process, in Hepatocytes, Cell Line, Tumor (PMID 25416439)
- Arsenic Trioxide results in increased positive regulation of apoptotic process, in Blood Platelets (PMID 24466103)
- Arsenic Trioxide results in increased positive regulation of apoptotic process, in Lung, Cell Line, Tumor (PMID 24004876)
- Arsenic Trioxide results in increased positive regulation of apoptotic process, in Neuroglia, Cell Line, Tumor (PMID 24685274)
- Arsenic Trioxide results in increased positive regulation of apoptotic process, in Mouth, Cell Line, Tumor (PMID 28501332)
- Arsenic Trioxide results in increased positive regulation of apoptotic process, in Neural Stem Cells, Cell Line, Tumor (PMID 27840903)
- Arsenic Trioxide results in increased positive regulation of apoptotic process, in Lung, Epithelial Cells, Cell Line, Tumor (PMID 27794399)
- Arsenic Trioxide results in increased positive regulation of apoptotic process, in Dendritic Cells (PMID 32642412)
- Arsenic Trioxide results in increased positive regulation of apoptotic process, in Human Umbilical Vein Endothelial Cells (PMID 31274337)
- Arsenic Trioxide results in increased positive regulation of apoptotic process, in Lymphoid Progenitor Cells, Tumor Cells, Cultured (PMID 33120864)
- Arsenic Trioxide results in increased positive regulation of apoptotic process, in Myeloid Progenitor Cells, Tumor Cells, Cultured (PMID 32929351)
- Arsenic Trioxide results in increased positive regulation of apoptotic process, in Liver, Hep G2 Cells (PMID 32017938)
- Arsenic Trioxide results in increased positive regulation of apoptotic process, in Lung (PMID 36509116)
- Arsenic Trioxide results in increased positive regulation of apoptotic process, in B-Lymphocytes, Cell Line, Tumor (PMID 36229210)
- Arsenic Trioxide results in increased positive regulation of apoptotic process, in Foreskin, Dermis, Endothelium, Lymphatic, Endothelial Cells, Cell Line (PMID 38275666)
- Arsenic Trioxide results in increased positive regulation of apoptotic process, in A549 Cells (PMID 37230480)
- benzyloxycarbonyl-valyl-alanyl-aspartyl-fluoromethane inhibits the reaction [Arsenic Trioxide results in increased positive regulation of apoptotic process], in Precursor Cells, B-Lymphoid, Cell Line, Tumor (PMID 24956101)
- BIRC5 protein inhibits the reaction [Arsenic Trioxide results in increased positive regulation of apoptotic process], in Myeloid Progenitor Cells, Cell Line, Tumor (PMID 27430728)
- BMI1 protein inhibits the reaction [Arsenic Trioxide results in increased positive regulation of apoptotic process], in K562 Cells (PMID 24571310)
- [Bortezomib co-treated with Arsenic Trioxide] results in increased positive regulation of apoptotic process, in Cell Line, Tumor (PMID 21518486)
- CpG ODN 2216 inhibits the reaction [Arsenic Trioxide results in increased positive regulation of apoptotic process], in Dendritic Cells (PMID 32642412)
- Curcumin promotes the reaction [Arsenic Trioxide results in increased positive regulation of apoptotic process], in Myeloid Progenitor Cells, Cell Line, Tumor (PMID 27430728)
- [Decitabine co-treated with Arsenic Trioxide] results in increased positive regulation of apoptotic process, in Myeloid Progenitor Cells, Cell Line, Tumor (PMID 27812249)
- Disulfiram promotes the reaction [[Arsenic Trioxide co-treated with Ascorbic Acid] results in increased positive regulation of apoptotic process], in Pancreas, Cell Line, Tumor (PMID 24126434)
- [Doxorubicin results in decreased response to arsenic-containing substance] inhibits the reaction [Arsenic Trioxide results in increased positive regulation of apoptotic process], in HL-60 Cells (PMID 27736728)
- EZH2 protein inhibits the reaction [Arsenic Trioxide results in increased positive regulation of apoptotic process], in Myeloid Progenitor Cells, Cell Line, Tumor (PMID 26592252)
- Fenofibrate promotes the reaction [Arsenic Trioxide results in increased positive regulation of apoptotic process], in Myeloid Progenitor Cells, Tumor Cells, Cultured (PMID 32929351)
- [gaillardin results in increased susceptibility to Arsenic Trioxide] which results in increased positive regulation of apoptotic process, in HL-60 Cells (PMID 38382534)
- Genistein promotes the reaction [Arsenic Trioxide results in increased positive regulation of apoptotic process], in Myeloid Progenitor Cells, Cell Line, Tumor (PMID 25144547)
- GRB10 protein promotes the reaction [[Arsenic Trioxide co-treated with apatinib] results in increased positive regulation of apoptotic process], in Lung, Cell Line, Tumor (PMID 39223679)
- HMOX1 protein inhibits the reaction [Arsenic Trioxide results in increased positive regulation of apoptotic process], in Bronchioles, Epithelial Cells, Cell Line (PMID 24934751)
- Homoharringtonine promotes the reaction [Arsenic Trioxide results in increased positive regulation of apoptotic process], in Myeloid Progenitor Cells, Cell Line, Tumor (PMID 23980369)
- JUN protein inhibits the reaction [Arsenic Trioxide results in increased positive regulation of apoptotic process], in Bronchioles, Epithelial Cells, Cell Line (PMID 24934751)
- LAT2 protein inhibits the reaction [Arsenic Trioxide results in increased positive regulation of apoptotic process], in Myeloid Progenitor Cells, Cell Line, Tumor (PMID 32587277)
- LINC-ROR inhibits the reaction [[Arsenic Trioxide results in increased expression of TP53 protein] which results in increased positive regulation of apoptotic process], in Liver, Hep G2 Cells (PMID 32017938)
- LINC-ROR inhibits the reaction [Arsenic Trioxide results in increased positive regulation of apoptotic process], in Liver, Hep G2 Cells (PMID 32017938)
- MAP3K7 protein inhibits the reaction [Arsenic Trioxide results in increased positive regulation of apoptotic process], in Cell Line, Tumor (PMID 23688753)
- Matrines promotes the reaction [Arsenic Trioxide results in increased positive regulation of apoptotic process], in Myeloid Progenitor Cells, Cell Line, Tumor (PMID 23700110)
- MMP9 protein inhibits the reaction [Arsenic Trioxide results in increased positive regulation of apoptotic process], in Precursor Cells, B-Lymphoid, Cell Line, Tumor (PMID 24956101)
- MYC protein inhibits the reaction [Arsenic Trioxide results in decreased positive regulation of apoptotic process], in HL-60 Cells (PMID 25436934)
- NFE2L2 protein inhibits the reaction [Arsenic Trioxide results in increased positive regulation of apoptotic process], in Cell Line, Tumor (PMID 21327864)
- NOTCH1 protein inhibits the reaction [Arsenic Trioxide results in increased positive regulation of apoptotic process], in Cell Line, Tumor (PMID 22949821)
- PD 173074 promotes the reaction [Arsenic Trioxide results in increased positive regulation of apoptotic process], in Lung, Epithelial Cells, Cell Line, Tumor (PMID 27794399)
- PIAS1 protein promotes the reaction [Arsenic Trioxide results in increased positive regulation of apoptotic process], in Cell Line, Tumor (PMID 22406621)
- PMAIP1 protein promotes the reaction [[Bortezomib co-treated with Arsenic Trioxide] results in increased positive regulation of apoptotic process], in Cell Line, Tumor (PMID 21518486)
- PQ 401 promotes the reaction [Arsenic Trioxide results in increased positive regulation of apoptotic process], in Cell Line, Tumor (PMID 23041229)
- PROM1 protein inhibits the reaction [Arsenic Trioxide results in increased positive regulation of apoptotic process], in Cell Line, Tumor (PMID 21788103)
- RAP1GAP protein promotes the reaction [Arsenic Trioxide results in increased positive regulation of apoptotic process], in HL-60 Cells (PMID 22614916)
- RELA protein inhibits the reaction [Arsenic Trioxide results in decreased positive regulation of apoptotic process], in HL-60 Cells (PMID 25436934)
- Resveratrol promotes the reaction [Arsenic Trioxide results in increased positive regulation of apoptotic process], in Myeloid Progenitor Cells, Cell Line, Tumor (PMID 25144547)
- S100A8 protein inhibits the reaction [Arsenic Trioxide results in increased positive regulation of apoptotic process], in HL-60 Cells (PMID 21971985)
- SLIT2 protein promotes the reaction [Arsenic Trioxide results in increased positive regulation of apoptotic process], in Lymphoid Progenitor Cells, Tumor Cells, Cultured (PMID 33120864)
- Sorafenib promotes the reaction [Arsenic Trioxide results in increased positive regulation of apoptotic process], in Hepatocytes, Cell Line, Tumor (PMID 25416439)
- SOX2 protein promotes the reaction [Arsenic Trioxide results in increased positive regulation of apoptotic process], in Cell Line, Tumor (PMID 21703238)
- SP1 protein inhibits the reaction [Arsenic Trioxide results in decreased positive regulation of apoptotic process], in HL-60 Cells (PMID 25436934)
- sulforaphane promotes the reaction [Arsenic Trioxide results in increased positive regulation of apoptotic process], in Myeloid Progenitor Cells, Cell Line, Tumor (PMID 22922937)
- tetraarsenic tetrasulfide promotes the reaction [Arsenic Trioxide results in increased positive regulation of apoptotic process], in Myeloid Progenitor Cells, Cell Line, Tumor (PMID 26110921)
- TGFB1 protein promotes the reaction [Arsenic Trioxide results in increased positive regulation of apoptotic process], in HL-60 Cells (PMID 20723295)
- TGIF1 protein inhibits the reaction [Arsenic Trioxide results in increased positive regulation of apoptotic process], in Cell Line, Tumor (PMID 21649584)
- TNFSF10 protein promotes the reaction [[Arsenic Trioxide co-treated with sanguinarine] results in increased positive regulation of apoptotic process], in Lung, Cell Line, Tumor (PMID 24345465)
- USF2 protein inhibits the reaction [Arsenic Trioxide results in decreased positive regulation of apoptotic process], in HL-60 Cells (PMID 25436934)
- [Valproic Acid co-treated with Arsenic Trioxide] results in increased positive regulation of apoptotic process, in Precursor Cells, B-Lymphoid, Cell Line, Tumor (PMID 25815518)
- VDAC1 protein promotes the reaction [[Arsenic Trioxide co-treated with Ascorbic Acid co-treated with Disulfiram] results in increased positive regulation of apoptotic process], in Pancreas, Cell Line, Tumor (PMID 24126434)
- VEGFA protein inhibits the reaction [Arsenic Trioxide results in increased positive regulation of apoptotic process], in HL-60 Cells (PMID 22664115)
- VEGFA protein inhibits the reaction [Arsenic Trioxide results in increased positive regulation of apoptotic process], in Myeloid Progenitor Cells, Cell Line, Tumor (PMID 24129092)
- YY1 protein inhibits the reaction [Arsenic Trioxide results in increased positive regulation of apoptotic process], in HeLa Cells (PMID 21792014)
- Arsenic Trioxide results in increased positive regulation of apoptotic signaling pathway, in Cell Line, Tumor (PMID 23737871)
- [Bortezomib co-treated with Arsenic Trioxide] results in increased positive regulation of apoptotic signaling pathway, in Cell Line, Tumor (PMID 21518486)
- Arsenic Trioxide results in increased positive regulation of autophagosome assembly, in Myeloid Progenitor Cells, Cell Line, Tumor (PMID 25144547)
- Arsenic Trioxide results in increased positive regulation of autophagosome assembly, in Monocytes, Cell Line, Tumor (PMID 32284743)
- [Cyclosporine co-treated with Arsenic Trioxide] results in increased positive regulation of autophagosome assembly, in Cervix Uteri, Cell Line, Tumor (PMID 36100036)
- Genistein promotes the reaction [Arsenic Trioxide results in increased positive regulation of autophagosome assembly], in Myeloid Progenitor Cells, Cell Line, Tumor (PMID 25144547)
- Resveratrol promotes the reaction [Arsenic Trioxide results in increased positive regulation of autophagosome assembly], in Myeloid Progenitor Cells, Cell Line, Tumor (PMID 25144547)
- 3-methyladenine inhibits the reaction [Arsenic Trioxide results in increased positive regulation of autophagy], in Hepatic Stellate Cells, Cell Line (PMID 30677399)
- Ammonium Chloride promotes the reaction [[benzyloxycarbonylleucyl-leucyl-leucine aldehyde co-treated with Arsenic Trioxide] results in increased positive regulation of autophagy], in Lymphocytes, Cell Line, Tumor (PMID 25446377)
- [Arsenic Trioxide co-treated with benzyloxycarbonylleucyl-leucyl-leucine aldehyde] results in increased positive regulation of autophagy, in U937 Cells (PMID 25446377)
- [Arsenic Trioxide co-treated with benzyloxycarbonylleucyl-leucyl-leucine aldehyde] results in increased positive regulation of autophagy, in Lymphocytes, Cell Line, Tumor (PMID 25446377)
- Arsenic Trioxide results in increased positive regulation of autophagy, in Cell Line, Tumor (PMID 22898604)
- Arsenic Trioxide results in increased positive regulation of autophagy, in U937 Cells (PMID 25446377)
- Arsenic Trioxide results in increased positive regulation of autophagy, in Lymphocytes, Cell Line, Tumor (PMID 25446377)
- Arsenic Trioxide results in increased positive regulation of autophagy, in Hepatic Stellate Cells, Cell Line (PMID 30677399)
- Arsenic Trioxide results in increased positive regulation of autophagy, in Myeloid Progenitor Cells, Cell Line, Tumor (PMID 33070465)
- benzyloxycarbonylleucyl-leucyl-leucine aldehyde inhibits the reaction [Arsenic Trioxide results in increased positive regulation of autophagy], in Lymphocytes, Cell Line, Tumor (PMID 25446377)
- benzyloxycarbonylleucyl-leucyl-leucine aldehyde promotes the reaction [Arsenic Trioxide results in increased positive regulation of autophagy], in U937 Cells (PMID 25446377)
